# (R)-3-((R)-3-hydroxybutanoyloxy)-butanoate hydroxybutanoylhydrolase
KEGG reaction R00048

## Equation
(R)-3-((R)-3-Hydroxybutanoyloxy)butanoate + H2O <=> 2 (R)-3-Hydroxybutanoate

## Compounds
H2O (C00001, H2O)
(R)-3-Hydroxybutanoate (C01089, C4H8O3)
(R)-3-((R)-3-Hydroxybutanoyloxy)butanoate (C04546, C8H14O5)

## Substrate-product pairs
(R)-3-Hydroxybutanoate / (R)-3-((R)-3-Hydroxybutanoyloxy)butanoate (RC00037)
(R)-3-Hydroxybutanoate / (R)-3-((R)-3-Hydroxybutanoyloxy)butanoate (RC00094)

## Pathways
Butanoate metabolism (map00650)
Metabolic pathways (map01100)

## Enzymes
hydroxybutyrate-dimer hydrolase (EC 3.1.1.22)

## Orthologs
hydroxybutyrate-dimer hydrolase (K07518)

## Cross-references
RHEA: 10175
